Relations of Homo sapiens PPM1N in HumanCyc, through Pathway Commons
The pairs below are inferred automatically from reactions and complexes. Any citations are for those, not for the pair itself.

PPM1N catalyses a step that precedes the step catalysed by GALNT1 [PMID 7592619, 8690719]; GALNT10; GALNT11; GALNT12; GALNT13; GALNT14; GALNT15; GALNT16; GALNT17; GALNT18; GALNT2; GALNT3; GALNT4; GALNT5; GALNT6; GALNT7; GALNT8; GALNT9; GALNTL6; OGT [PMID 2137449]; SELENOO [PMID 30270044].